MNXR159634: Monogalactosyl-diacylglycerol galactohydrolase (16:0/16:0)

Reaction: D-Galactose (MNXM1364488) + 1,2-dihexadecanoyl-sn-glycerol (MNXM3132) = 1,2-Diacyl-3-beta-D-galactosyl-sn-glycerol (n-C16) (MNXM146470) + H2O (WATER)
Not balanced or not checked.

The same reaction in each source database:
- BiGG MGDGGH_PALM_PALM_c (Monogalactosyl-diacylglycerol galactohydrolase (16:0/16:0)): 1,2-Diacyl-sn-glycerol (dihexadecanoyl, n-C16:0) + D-Galactose = H2O H2O + 1,2-Diacyl-3-beta-D-galactosyl-sn-glycerol (n-C16)
